Reaction: hydrogen donor (CHEBI:17499) + 6-deoxyerythronolide B (CHEBI:16089) + dioxygen (CHEBI:15379) => erythronolide B (CHEBI:27977) + water (CHEBI:15377) + acceptor (CHEBI:15339)

Mechanism proposal 1 (rating 2 of 3): The catalytic cycle of all cytochrome P450s is conserved. Electrons are delivered to the haem centre by NADH, permitting oxygen reduction. Binding of the substrate promotes electron transfer to P450 haem, reducing the iron from Fe(III) to Fe(II). Dioxygen binds and thus Fe(II) is oxidised back to Fe(III). A second electron is passed to the haem forming a superoxide species, followed by donation of two protons. Catalytic water involved in a Glu244 proton transfer pathway, and uniquely the C5 hydroxyl group of 6-DEB, provide the protons to the distil oxygen. This results in the loss of water and the formation of the low spin Fe(IV) oxo complex. Reprotonation of the catalytic water and 6-DEB after protonation of dioxygen occurs via a hydrogen bonded network presumed to be in contact with the bulk solvent during the course of the reaction. The rebound mechanism forms the alcohol group on the substrate once the oxo group is formed. The Fe(IV)-oxo complex undergoes spin inversion to form a radical oxo group which removes a hydrogen from the substrate to form a radical carbon centre and an alcohol group on Fe(IV). The new radical then attacks the oxygen to form the alcohol group and Fe(III), completing the catalytic cycle.
Step 1. After the substrate binds a water molecule is released from the active site which increases the redox potential. This facilitates the first one electron reduction of Fe(III) to Fe(II) by NADPH. Electron transfer is illustrated from a general donor.
Step 2. Molecular oxygen binds to Fe(II) to form the oxyferrous intermediate.
Step 3. The second reduction forms a peroxo intermediate.
Step 4. The peroxy oxygen accepts a proton from the C5 hydroxyl group of 6-DEB.
Step 5. A second proton transfer from Glu244 occurs. Glu244 is well connected to bulk water and can easily replenish its proton from bulk water.
Step 6. The O-O bond breaks, releasing water from the metal centre and Fe(III) is oxidised to Fe(IV). The C5 hydroxyl group of DEB is reprotonated. This is likely to be by the solvent.
Step 7. The Fe(IV)-oxo complex undergoes spin inversion to form a radical oxo group which removes a hydrogen from the substrate to form a radical carbon centre and an alcohol group on Fe(IV).
Step 8. The carbon radical attacks the hydroxyl group to form the alcohol product and reduce Fe(IV) to Fe(III).
Chemical components: overall product formed, native state of enzyme regenerated, proton relay, electron transfer, radical formation, redox reaction, homolysis, coordination to a metal ion, overall reactant used, decoordination from a metal ion, proton transfer, radical termination
References: (PMID:8673608); (PMID:15824115)

Mechanism proposal 2 (rating 2 of 3): The catalytic cycle of all cytochrome P450s is conserved. Electrons are delivered to the haem centre from NADH, permitting oxygen reduction. This is illustrated as a general electron donor. Binding of the substrate promotes electron transfer to P450 haem, reducing the iron from Fe(III) to Fe(II). Dioxygen binds and thus Fe(II) is oxidised back to Fe(III). A second electron is passed to the haem forming a superoxide species, followed by donation of two protons. Catalytic water (Wat564), and uniquely the C5 hydroxyl group of 6-DEB, provide the protons to the distil oxygen. This results in the loss of water and the formation of the low spin Fe(IV) oxo complex. Reprotonation of the catalytic water and 6-DEB after protonation of dioxygen occurs via a hydrogen bonded network presumed to be in contact with the bulk solvent during the course of the reaction. The rebound mechanism forms the alcohol group on the substrate once the oxo group is formed. The Fe(IV)-oxo complex undergoes spin inversion to form a radical oxo group which removes a hydrogen from the substrate to form a radical carbon centre and an alcohol group on Fe(IV). The new radical then attacks the oxygen to form the alcohol group and Fe(III), completing the catalytic cycle.
Step 1. After the substrate binds a water molecule is released from the active site which increases the redox potential. This facilitates the first one electron reduction of Fe(III) to Fe(II) by NADPH (illustrated here as transfer from a general donor).
Step 2. Molecular oxygen binds to Fe(II) to form the oxyferrous intermediate.
Step 3. The second reduction forms a peroxo intermediate.
Step 4. The peroxy oxygen accepts a proton from the C5 hydroxyl group of 6-DEB.
Step 5. A second proton transfer is facilitated by a hydrogen bond network involving Ala241, Ser246 and Glu360.
Step 6. There is fission of the O-O bond and loss of a water molecule. The proton abstraction from 5-OH by O2 transiently forms a substrate alkoxide. After O–O bond fission, the C5 alkoxide is reprotonated, most likely by the solvent.
Step 7. The Fe(IV)-oxo complex undergoes spin inversion to form a radical oxo group which removes a hydrogen from the substrate to form a radical carbon centre and an alcohol group on Fe(IV).
Step 8. The carbon radical attacks the hydroxyl group to form the alcohol product and reduce Fe(IV) to Fe(III).
Chemical components: overall product formed, proton relay, aromatic bimolecular nucleophilic addition, electron transfer, radical formation, redox reaction, intermediate formation, coordination to a metal ion, heterolysis, overall reactant used, decoordination from a metal ion, proton transfer, radical termination
References: (PMID:11133149); (PMID:8673608); (PMID:15824115); (PMID:24564366); (PMID:17256854); (PMID:7749919)

Catalytic residues:
- Ala241 (Ala241 in PDB 1oxa chain A, CATH 1.10.630.10), main-C: electrostatic stabiliser, hydrogen bond acceptor, hydrogen bond donor
- Glu244 (Glu244 in PDB 1oxa chain A, CATH 1.10.630.10): electrostatic stabiliser, hydrogen bond donor, proton acceptor, proton donor, proton relay
- Cys351 (Cys351 in PDB 1oxa chain A, CATH 1.10.630.10): covalently attached, metal ligand
- Ser246 (Ser246 in PDB 1oxa chain A, CATH 1.10.630.10): electrostatic stabiliser, hydrogen bond acceptor, hydrogen bond donor, metal ligand, proton acceptor, proton donor, proton relay
- Glu360 (Glu360 in PDB 1oxa chain A, CATH 1.10.630.10): electrostatic stabiliser, hydrogen bond acceptor, hydrogen bond donor, proton donor

The enzyme is 6-deoxyerythronolide B hydroxylase (EC 1.14.15.35), M-CSA entry 694. Reference protein: eryF (Q00441) of Saccharopolyspora erythraea (strain ATCC 11635 / DSM 40517 / JCM 4748 / NBRC 13426 / NCIMB 8594 / NRRL 2338).
6-deoxyerythronolide B hydroxylase (P450eryF) is a heme-thiolate protein (P-450). P-450s are a superfamily of heme proteins found in all eukaryotes, most prokaryotes, and Archaea and catalyse the monooxygenation of a wide variety of organic molecules. P450 reactions of biological significance include steroid biogenesis, drug metabolism, procarcinogen activation, xenobiotic detoxification, and fatty acid metabolism. P450eryF catalyses the NADPH-dependent conversion of 6-deoxyerythronolide B (6-DEB) to erythronolide B (EB) by the insertion of an oxygen at the 6S position of 6-DEB. Function requires the participation of a ferredoxin and a ferredoxin reductase for the transfer of electrons from NADPH to the monooxygenase.
